MNXR165430: glycosylphosphatidylinositol phospholipase D

Reaction: a 6-(alpha-D-glucosaminyl)-1-(1,2-diacyl-sn-glycero-3-phospho)-1D-myo-inositol (MNXM1103956) + H2O (WATER) = a 1,2-diacyl-sn-glycero-3-phosphate (MNXM1364417) + H(+) (MNXM1) + 6-(alpha-D-glucosaminyl)-1D-myo-inositol (MNXM4408)
Mass and charge balanced.
Compounds:
- a 6-(alpha-D-glucosaminyl)-1-(1,2-diacyl-sn-glycero-3-phospho)-1D-myo-inositol (MNXM1103956; chebi:57997), C17H28NO17P*2, charge 0, SMILES [*]C(=O)OC[C@H](COP(=O)([O-])O[C@@H]1[C@H](O)[C@H](O)[C@@H](O)[C@H](O)[C@H]1O[C@H]1O[C@H](CO)[C@@H](O)[C@H](O)[C@H]1[NH3+])OC([*])=O
- H2O (WATER; mnx:WATER), H2O, charge 0, SMILES [H]O[H]
- a 1,2-diacyl-sn-glycero-3-phosphate (MNXM1364417; chebi:58608), C5H5O8P*2, charge -2, SMILES [*]C(=O)OC[C@H](COP(=O)([O-])[O-])OC([*])=O
- H(+) (MNXM1; mnx:PROTON), H, charge 1, SMILES [H+]
- 6-(alpha-D-glucosaminyl)-1D-myo-inositol (MNXM4408; chebi:58700), C12H24NO10, charge 1, SMILES [NH3+][C@H]1[C@@H](O[C@H]2[C@H](O)[C@H](O)[C@H](O)[C@@H](O)[C@@H]2O)O[C@H](CO)[C@@H](O)[C@@H]1O
EC numbers: 3.1.4.50 (glycosylphosphatidylinositol phospholipase D)

The same reaction in each source database:
- Rhea 10832: a 6-(alpha-D-glucosaminyl)-1-(1,2-diacyl-sn-glycero-3-phospho)-1D-myo-inositol + H2O = 6-(alpha-D-glucosaminyl)-1D-myo-inositol + a 1,2-diacyl-sn-glycero-3-phosphate + H(+)
